Glycine biosynthesis in Bacillus cereus (strain 03BB102)

Class: Amino-acid biosynthesis

Sub-pathway: glycine from L-serine
Step 1 of 1: Serine hydroxymethyltransferase, gene glyA (BCA_5461), UniProt C1F0N9, EC 2.1.2.1
  (6R)-5,10-methylene-5,6,7,8-tetrahydrofolate + glycine + H2O = (6S)-5,6,7,8-tetrahydrofolate + L-serine [RHEA:15481]
  Cofactors: pyridoxal 5'-phosphate
  Location: Cytoplasm
  Evidence for the pathway: by sequence model
